demethoxycurcumin synthase
Rhea reaction RHEA:35139

Enzyme classification: EC 2.3.1.219, demethoxycurcumin synthase
Equation: (E)-feruloylacetyl-CoA + (E)-4-coumaroyl-CoA + H2O = demethoxycurcumin + CO2 + 2 CoA
Left side:
- (E)-feruloylacetyl-CoA [trans-feruloylacetyl-CoA(4−)]: CHEBI:142389; formula C33H42N7O20P3S, charge -4; SMILES COc1cc(/C=C/C(=O)CC(=O)SCCNC(=O)CCNC(=O)C(O)C(C)(C)COP(=O)([O-])OP(=O)([O-])OC[C@H]2O[C@@H](n3cnc4c(N)ncnc43)[C@H](O)[C@@H]2OP(=O)([O-])[O-])ccc1O
- (E)-4-coumaroyl-CoA [trans-4-coumaroyl-CoA(4−)]: CHEBI:85008; formula C30H38N7O18P3S, charge -4; SMILES CC(C)(COP(=O)([O-])OP(=O)([O-])OC[C@H]1O[C@@H](n2cnc3c(N)ncnc32)[C@H](O)[C@@H]1OP(=O)([O-])[O-])[C@@H](O)C(=O)NCCC(=O)NCCSC(=O)/C=C/c1ccc(O)cc1
- H2O [water]: CHEBI:15377; formula H2O, charge 0; SMILES O
Right side:
- demethoxycurcumin: CHEBI:65737; formula C20H18O5, charge 0; SMILES COc1cc(/C=C/C(=O)CC(=O)/C=C/c2ccc(O)cc2)ccc1O
- CO2 [carbon dioxide]: CHEBI:16526; formula CO2, charge 0; SMILES O=C=O
- 2 x CoA [coenzyme A(4−)]: CHEBI:57287; formula C21H32N7O16P3S, charge -4; SMILES CC(C)(COP(=O)([O-])OP(=O)([O-])OC[C@H]1O[C@@H](n2cnc3c(N)ncnc32)[C@H](O)[C@@H]1OP(=O)([O-])[O-])[C@@H](O)C(=O)NCCC(=O)NCCS
Reaction SMILES (left to right): COC1=CC(/C=C/C(=O)CC(=O)SCCNC(=O)CCNC(=O)C(O)C(C)(C)COP(=O)([O-])OP(=O)([O-])OC[C@H]2O[C@@H](N3C=NC4=C3N=CN=C4N)[C@H](O)[C@@H]2OP(=O)([O-])[O-])=CC=C1O.CC(C)(COP(=O)([O-])OP(=O)([O-])OC[C@H]1O[C@@H](N2C=NC3=C2N=CN=C3N)[C@H](O)[C@@H]1OP(=O)([O-])[O-])[C@@H](O)C(=O)NCCC(=O)NCCSC(=O)/C=C/C1=CC=C(O)C=C1.[H]O[H]>>COC1=CC(/C=C/C(=O)CC(=O)/C=C/C2=CC=C(O)C=C2)=CC=C1O.O=C=O.CC(C)(COP(=O)([O-])OP(=O)([O-])OC[C@H]1O[C@@H](N2C=NC3=C2N=CN=C3N)[C@H](O)[C@@H]1OP(=O)([O-])[O-])[C@@H](O)C(=O)NCCC(=O)NCCS.CC(C)(COP(=O)([O-])OP(=O)([O-])OC[C@H]1O[C@@H](N2C=NC3=C2N=CN=C3N)[C@H](O)[C@@H]1OP(=O)([O-])[O-])[C@@H](O)C(=O)NCCC(=O)NCCS
Status: approved, chemically balanced.
Gene Ontology function: GO:0102103 demethoxycurcumin synthase activity
Cross-references: MetaCyc RXN-11225; KEGG R08807

Enzymes curated in Swiss-Prot (1 proteins, 1 organisms):
- Curcuma longa (Turmeric) (Curcuma domestica): CURS3, Curcumin synthase 3 (C6L7V9; experimental; PMID:19622354)

Literature: PMID:19622354
